MNXR176246: RXN-12021.c

Reaction: (1R,6R)-1,2,5,5a,6,7-hexahydrophenazine-1,6-dicarboxylate + O2 = CO2 + H2O2 + 5,10-dihydrophenazine-1,6-dicarboxylate
Not balanced or not checked.
Compounds:
- (1R,6R)-1,2,5,5a,6,7-hexahydrophenazine-1,6-dicarboxylate (MNXM1372573; seedM:cpd23680), C14H13N2O4, charge -1, SMILES O=C([O-])C1=CC=CC2=C1NC1CC=C[C@@H](C(=O)[O-])[C@@H]1[NH2+]2
- O2 (MNXM735438; chebi:15379), O2, charge 0, SMILES O=O
- CO2 (MNXM13; chebi:16526), CO2, charge 0, SMILES O=C=O
- H2O2 (MNXM732620; chebi:16240), H2O2, charge 0, SMILES [H]OO[H]
- 5,10-dihydrophenazine-1,6-dicarboxylate (MNXM9385; chebi:131979), C14H8N2O4, charge -2, SMILES O=C([O-])C1=CC=CC2=C1NC1=CC=CC(C(=O)[O-])=C1N2

The same reaction in each source database:
- ModelSEED rxn22318 (RXN-12021.c): O2 + H+ + (1R,6R)-1,2,5,5a,6,7-hexahydrophenazine-1,6-dicarboxylate = CO2 + H2O2 + (1R)-1,2,10,10a-tetrahydrophenazine-1-carboxylate
